Type: protein
Organism: Homo sapiens

Targets:
1. [this protein] up-regulates the activity of C5AR1 by binding; regulator modified by cleavage:Arg751;Arg677. PMID 1847994
2. [this protein] up-regulates C5AR2 by binding; regulator modified by cleavage:Arg751;Arg677. PMID 11773063
3. [this protein] is a component of Membrane attack complex (complex); regulator modified by cleavage:Arg751. PMID 30552328

Regulator: C5
Identifier: P01031
Protein name: Complement C5